CASP8AP2: pathway-derived functional interactions
Reactome functional interaction network. Organism: Homo sapiens.

CASP8AP2 is acted on by [catalysis] BMI1, CBX2, CBX4, CBX8, PCGF2, PHC1, PHC2, PHC3, PIAS1, PIAS4, RING1, RNF2, SCMH1.
CASP8AP2 is functionally linked, without direction, to [shared input] SUMO1, UBE2I.